Depletion, mtDNA leads to Increase, Mitochondrial dysfunction
Key event relationship 3133, AOP-Wiki
Upstream event: Depletion, mtDNA
Downstream event: Increase, Mitochondrial dysfunction

Part of:
- Inhibition of mitochondrial DNA polymerase gamma leading to kidney toxicity (AOP 256)